Pathway figure: Circadian Period Integrates Network Information Through Activation of the BMP Signaling Pathway
Paper: Circadian Period Integrates Network Information Through Activation of the BMP Signaling Pathway. Esteban J. Beckwith, et al. PLoS Biol. 2013 Dec;11(12):e1001733. PMC3858370, F8

Caption: The figure depicts a model in which different ligands released from sLNv postsynaptic targets (TIM+PDF− as well as the lLNvs) modulate the activity of the BMP signaling cascade in the sLNvs acting through the TKV/SAX/WIT receptors. In turn, this signal results in a transcriptionally active complex (including schnurri) that down-regulates Clk expression. Reduced Clock levels would then give rise to decreased per transcription and therefore reduced PER levels, thus slowing the pace of the molecular oscillator.
